MNXR104565: Alpha-N-acetylgalactosaminide alpha-2,6-sialyltransferase 2

Reaction: CMP + GQ1balpha (homo sapiens) = CMP-N-acetyl-beta-neuraminate + GT1aalpha (homo sapiens)
Not balanced or not checked.
Compounds:
- CMP (MNXM1103302; chebi:60377), C9H12N3O8P, charge -2, SMILES NC1=NC(=O)N([C@@H]2O[C@H](COP(=O)([O-])[O-])[C@@H](O)[C@H]2O)C=C1
- GQ1balpha (homo sapiens) (MNXM7405; biggM:gq1balpha_hs), C89H143N6O55*, charge -4, SMILES [*]C(=O)N[C@@H](CO[C@@H]1O[C@H](CO)[C@@H](O[C@@H]2O[C@H](CO)[C@H](O[C@@H]3O[C@H](CO[C@]4(C(=O)[O-])C[C@H](O)[C@@H](NC(C)=O)C([C@H](O)[C@H](O)CO)O4)[C@H](O)[C@H](O[C@@H]4O[C@H](CO)[C@H](O)[C@H](O[C@]5(C(=O)[O-])C[C@H](O)[C@@H](NC(C)=O)C([C@H](O)[C@H](O)CO)O5)[C@H]4O)[C@H]3NC(C)=O)[C@H](O[C@]3(C(=O)[O-])C[C@H](O)[C@@H](NC(C)=O)C([C@H](O)[C@@H](CO)O[C@]4(C(=O)[O-])C[C@H](O)[C@@H](NC(C)=O)C([C@H](O)[C@H](O)CO)O4)O3)[C@H]2O)[C@H](O)[C@H]1O)[C@H](O)/C=C/CCCCCCCCCCCCC
- CMP-N-acetyl-beta-neuraminate (MNXM1103953; chebi:57812), C20H29N4O16P, charge -2, SMILES CC(=O)N[C@H]1[C@H]([C@H](O)[C@H](O)CO)O[C@](OP(=O)([O-])OC[C@H]2O[C@@H](N3C=CC(N)=NC3=O)[C@H](O)[C@@H]2O)(C(=O)[O-])C[C@@H]1O
- GT1aalpha (homo sapiens) (MNXM8694; biggM:gt1alpha_hs), C78H127N5O47*, charge -3, SMILES [*]C(=O)N[C@@H](CO[C@@H]1O[C@H](CO)[C@@H](O[C@@H]2O[C@H](CO)[C@H](O[C@@H]3O[C@H](CO[C@]4(C(=O)[O-])C[C@H](O)[C@@H](NC(C)=O)C([C@H](O)[C@H](O)CO)O4)[C@H](O)[C@H](O[C@@H]4O[C@H](CO)[C@H](O)[C@H](O[C@]5(C(=O)[O-])C[C@H](O)[C@@H](NC(C)=O)C([C@H](O)[C@H](O)CO)O5)[C@H]4O)[C@H]3NC(C)=O)[C@H](O[C@]3(C(=O)[O-])C[C@H](O)[C@@H](NC(C)=O)C([C@H](O)[C@H](O)CO)O3)[C@H]2O)[C@H](O)[C@H]1O)[C@H](O)/C=C/CCCCCCCCCCCCC

The same reaction in each source database:
- BiGG ST6GALNAC26 (Alpha-N-acetylgalactosaminide alpha-2,6-sialyltransferase 2): H+ + CMP C9H12N3O8P + GQ1balpha (homo sapiens) = CMP-N-acetylneuraminate + GT1aalpha (homo sapiens)
